Pathway: LPS lipid A biosynthesis
Organism: Bacillus cytotoxicus (strain DSM 22905 / CIP 110041 / 391-98 / NVH 391-98)

Class: Bacterial outer membrane biogenesis

Member: Bifunctional protein GlmU, gene glmU (Bcer98_0044), UniProt A7GJW1, EC 2.7.7.23, 2.3.1.157
  alpha-D-glucosamine 1-phosphate + acetyl-CoA = N-acetyl-alpha-D-glucosamine 1-phosphate + CoA + H(+) [RHEA:13725]
  N-acetyl-alpha-D-glucosamine 1-phosphate + UTP + H(+) = UDP-N-acetyl-alpha-D-glucosamine + diphosphate [RHEA:13509]
  Cofactors: Mg(2+)
  Location: Cytoplasm
  Function: Catalyzes the last two sequential reactions in the de novo biosynthetic pathway for UDP-N-acetylglucosamine (UDP-GlcNAc). The C-terminal domain catalyzes the transfer of acetyl group from acetyl coenzyme A to glucosamine-1-phosphate (GlcN-1-P) to produce N-acetylglucosamine-1-phosphate (GlcNAc-1-P), which is converted into UDP-GlcNAc by the transfer of uridine 5-monophosphate (from uridine 5-triphosphate), a reaction catalyzed by the N-terminal domain.
  Evidence for the pathway: by sequence model
